cauloside A
Homo sapiens, Comparative Toxicogenomics Database, MeSH C036411

Cauloside A results in decreased activity of protein:
- SLCO1B3 (PMID 38761881)
